CDH24 (Homo sapiens): relations recorded in Comparative Toxicogenomics Database
This database curates links between chemicals and genes. Its gene-to-gene pairs are inferred by rule, often only because both genes are linked to the same chemical, so the cited papers may not show a direct effect.

CDH24 has its expression controlled by TP53 [PMID 19946333].
CDH24 is affected by Arsenic [PMID 25304211]; Lactic Acid [PMID 30851411]; N(alpha)-methyl-L-tryptophan [PMID 31054353]; acrolein [PMID 32699268]; aflatoxin B1 [PMID 21641981, 22100608]; all-trans-retinoic acid [PMID 23724009, 33167477]; alpha-pinene [PMID 32699268]; aristolochic acid A [PMID 33212167]; benzo[a]pyrene [PMID 21871943, 27901495, 32234424]; cisplatin [PMID 27392435]; diazinon [PMID 22964155]; ozone [PMID 32699268]; paracetamol [PMID 26690555, 33387578]; sunitinib [PMID 31533062]; tris(2-butoxyethyl) phosphate [PMID 29024780]; valproic acid [PMID 25979313]; volatile organic compound [PMID 32699268].